Flavone and flavonol biosynthesis (KEGG pathway; reactions matched in BKMS-react)

1. S-adenosyl-L-methionine + apigenin = S-adenosyl-L-homocysteine + acacetin
   enzyme: apigenin 4'-O-methyltransferase (EC 2.1.1.75); kaempferol 4'-O-methyltransferase (EC 2.1.1.155); flavonoid 4'-O-methyltransferase (EC 2.1.1.231)
   note: apigenin 4'-O-methyltransferase; natural substrates
   ids: KEGG R03571; MetaCyc APIGENIN-4-O-METHYLTRANSFERASE-RXN; SABIO-RK 3354; BRENDA BR43917
2. S-adenosyl-L-methionine + 3,5,7,3',4'-pentahydroxyflavone = S-adenosyl-L-homocysteine + 3-methoxy-5,7,3',4'-tetrahydroxyflavone
   enzyme:  (EC 2.1.1); caffeoyl-CoA O-methyltransferase (EC 2.1.1.104) [Arabidopsis thaliana At1g67980, At4g26220, CCOAOMT1]; flavonoid 3',5'-methyltransferase (EC 2.1.1.267); flavone 3'-O-methyltransferase (EC 2.1.1.42) [Arabidopsis thaliana OMT1]; caffeate O-methyltransferase (EC 2.1.1.68) [Arabidopsis thaliana OMT1]; quercetin 3-O-methyltransferase (EC 2.1.1.76); isoflavone 3'-O-methyltransferase (EC 2.1.1.B121); flavonoid 7-O-methyltransferase (EC 2.1.1.B75); flavone/flavonol 7-O-methyltransferase (EC 2.1.1.B76)
   note: quercetin 3-O-methyltransferase; natural substrates
   ids: KEGG R02157; MetaCyc QUERCETIN-3-O-METHYLTRANSFERASE-RXN,RXN-13906,RXN-8262; SABIO-RK 14148,2136; BRENDA BR43918,BS319718,BS419594
3. S-adenosyl-L-methionine + 5,7,3',4'-tetrahydroxy-3-methoxyflavone = S-adenosyl-L-homocysteine + 5,3',4'-trihydroxy-3,7-dimethoxyflavone
   enzyme: 3-methylquercetin 7-O-methyltransferase (EC 2.1.1.82)
   note: 3-methylquercitin 7-O-methyltransferase; natural substrates
   ids: KEGG R05323; MetaCyc 2.1.1.82-RXN; BRENDA BR43923
4. S-adenosyl-L-methionine + 5,3',4'-trihydroxy-3,7-dimethoxyflavone = S-adenosyl-L-homocysteine + 5,3'-dihydroxy-3,7,4'-trimethoxyflavone
   enzyme: 3,7-dimethylquercetin 4'-O-methyltransferase (EC 2.1.1.83)
   note: 3,7-dimethylquercitin 4'-O-methyltransferase; natural substrates
   ids: KEGG R03456; MetaCyc 2.1.1.83-RXN; BRENDA BR43924
5. S-adenosyl-L-methionine + vitexin 2''-O-beta-L-rhamnoside = S-adenosyl-L-homocysteine + 7-O-methylvitexin 2''-O-beta-L-rhamnoside + H+
   enzyme: vitexin 2''-O-rhamnoside 7-O-methyltransferase (EC 2.1.1.153)
   note: vitexin 2''-O-rhamnoside 7-O-methyltransferase; natural substrates
   ids: KEGG R06824; MetaCyc RXN-4981; SABIO-RK 6399; BRENDA BR48504
6. S-adenosyl-L-methionine + kaempferol = S-adenosyl-L-homocysteine + kaempferide
   enzyme: kaempferol 4'-O-methyltransferase (EC 2.1.1.155); flavonoid 4'-O-methyltransferase (EC 2.1.1.231)
   note: kaempferol 4'-O-methyltransferase; natural substrates
   ids: KEGG R06807; MetaCyc 2.1.1.155-RXN; SABIO-RK 6382; BRENDA BR48506
7. S-adenosyl-L-methionine + 5,7,3',4'-tetrahydroxyflavone = S-adenosyl-L-homocysteine + 5,7,4'-trihydroxy-3'-methoxyflavone
   enzyme: flavone 3'-O-methyltransferase (EC 2.1.1.42) [Arabidopsis thaliana OMT1]; isoflavone 3'-O-methyltransferase (EC 2.1.1.B121); caffeoyl-CoA O-methyltransferase (EC 2.1.1.104) [Arabidopsis thaliana At1g67980, At4g26220, CCOAOMT1]; tricin synthase (EC 2.1.1.175); flavonoid 3',5'-methyltransferase (EC 2.1.1.267)
   note: natural substrates
   ids: KEGG R03587; MetaCyc RXN-12616; SABIO-RK 3370; BRENDA BS319713
8. S-adenosyl-L-methionine + myricetin = S-adenosyl-L-homocysteine + 3-O-methyl-myricetin
   enzyme: flavone 3'-O-methyltransferase (EC 2.1.1.42) [Arabidopsis thaliana OMT1]; quercetin 3-O-methyltransferase (EC 2.1.1.76);  (EC 2.1.1); tricetin 3',4',5'-O-trimethyltransferase (EC 2.1.1.169); tricin synthase (EC 2.1.1.175); flavonoid 3',5'-methyltransferase (EC 2.1.1.267)
   note: Is a subreaction of 2.1.1.149  The enzyme from |FRAME: TAX-4058| (Madagascar periwinkle) is unusual as it carries out two methylations of the same substrate. Also catalyses the methylation of dihydromyricetin.  The other reaction is  |FRAME: RXN-8452|; natural substrates
   ids: KEGG R06815; MetaCyc RXN-13912,RXN-8451; SABIO-RK 6390; BRENDA BS380273,BS415223
9. S-adenosyl-L-methionine + 3'-O-methylmyricetin = S-adenosyl-L-homocysteine + 3',5'-di-O-methylmyricetin
   enzyme: flavonoid 3',5'-methyltransferase (EC 2.1.1.267)
   note: Is a subreaction of 2.1.1.149  The enzyme from |FRAME: TAX-4058| (Madagascar periwinkle) is unusual as it carries out two methylations of the same substrate. Also catalyses the methylation of dihydromyricetin.  The other reaction is  |FRAME: RXN-8451|; natural substrates
   ids: KEGG R06816; MetaCyc RXN-8452; BRENDA BS424031
10. UDP-alpha-D-glucose + apigenin = UDP + apigenin 7-O-beta-D-glucoside
   enzyme: isoflavone 7-O-glucosyltransferase (EC 2.4.1.170) [Homo sapiens UGT3A1, UGT3A2; Mus musculus Ugt3a1, Ugt3a2]; flavanone 7-O-beta-glucosyltransferase (EC 2.4.1.185) [Homo sapiens UGT3A2; Mus musculus Ugt3a2]; flavonol 7-O-beta-glucosyltransferase (EC 2.4.1.237) [Arabidopsis thaliana UGT71C1, UGT71C4, UGT73B2, UGT74F1, UGT76E12, UGT89B1]; flavone 7-O-beta-glucosyltransferase (EC 2.4.1.81); apigenin 4'-O-glucoside 7-O-glucosyltransferase (EC 2.4.1.B85)
   note: flavone 7-O-beta-glucosyltransferase; natural substrates
   ids: KEGG R03574; MetaCyc RXN-5021; BRENDA BS322280
11. apigenin + [reduced NADPH-hemoprotein reductase] + O2 = luteolin + [oxidized NADPH-hemoprotein reductase] + H2O
   enzyme: flavanoid 3',5'-hydroxylase (EC 1.14.14.81); flavonoid 3'-monooxygenase (EC 1.14.14.82) [Arabidopsis thaliana CYP75B1]
   note: flavonoid 3'-hydroxylase; natural substrates, generic, protein
   ids: KEGG R06537; BRENDA BS288545
12. Apigenin <=> Vitexin
   enzyme: no enzyme assigned
   note: enzyme not yet characterized; natural substrates
   ids: KEGG R06822
13. Apigenin <=> Isovitexin
   enzyme: no enzyme assigned
   note: enzyme not yet characterized; natural substrates
   ids: KEGG R06825
14. UDP-glucose + vitexin = UDP + vitexin 2''-O-beta-D-glucoside
   enzyme: vitexin beta-glucosyltransferase (EC 2.4.1.105)
   note: vitexin beta-glucosyltransferase; natural substrates
   ids: KEGG R03565; MetaCyc VITEXIN-BETA-GLUCOSYLTRANSFERASE-RXN; BRENDA BR44137
15. UDP-glucose + isovitexin = UDP + isovitexin 2''-O-beta-D-glucoside
   enzyme: isovitexin beta-glucosyltransferase (EC 2.4.1.106)
   note: isovitexin beta-glucosyltransferase; natural substrates
   ids: KEGG R03686; MetaCyc ISOVITEXIN-BETA-GLUCOSYLTRANSFERASE-RXN; BRENDA BR44138
16. UDP-glucose + 5,7,3',4'-tetrahydroxyflavone = UDP + 7-O-beta-D-glucosyl-5,7,3',4'-tetrahydroxyflavone
   enzyme: flavanone 7-O-beta-glucosyltransferase (EC 2.4.1.185) [Homo sapiens UGT3A2; Mus musculus Ugt3a2]; luteolin 7-O-glucuronosyltransferase (EC 2.4.1.189); flavonol 7-O-beta-glucosyltransferase (EC 2.4.1.237) [Arabidopsis thaliana UGT71C1, UGT71C4, UGT73B2, UGT74F1, UGT76E12, UGT89B1]; phenol beta-glucosyltransferase (EC 2.4.1.35); phlorizin synthase (EC 2.4.1.357); flavone 7-O-beta-glucosyltransferase (EC 2.4.1.81); apigenin 4'-O-glucoside 7-O-glucosyltransferase (EC 2.4.1.B85)
   note: flavone 7-O-beta-glucosyltransferase; natural substrates
   ids: KEGG R03588; MetaCyc FLAVONE-7-O-BETA-GLUCOSYLTRANSFERASE-RXN; SABIO-RK 13062; BRENDA BR44253
17. UDP-glucose + kaempferol 3-O-beta-D-glucoside = UDP + kaempferol 3-O-beta-D-glucosyl-(1-2)-beta-D-glucoside
   enzyme: flavonol-3-O-glucoside glucosyltransferase (EC 2.4.1.239); anthocyanidin 3-O-glucoside 2''-O-glucosyltransferase (EC 2.4.1.297)
   note: flavonol-3-O-glucoside glucosyltransferase; natural substrates
   ids: KEGG R06804; MetaCyc RXN-8289; BRENDA BS374840
18. UDP-glucose + quercetin 3-O-beta-D-glucoside = UDP + quercetin 3-O-beta-D-glucosyl-(1-2)-beta-D-glucoside
   enzyme: flavonol-3-O-glucoside glucosyltransferase (EC 2.4.1.239); anthocyanidin 3-O-glucoside 2''-O-glucosyltransferase (EC 2.4.1.297)
   note: flavonol-3-O-glucoside glucosyltransferase; natural substrates
   ids: KEGG R06812; MetaCyc RXN-14000; BRENDA BS374864,BS435925
19. UDP-glucose + quercetin 3-O-beta-D-glucosyl-(1-2)-beta-D-glucoside = UDP + quercetin 3-O-beta-D-glucosyl-(1-2)-beta-D-glucosyl-(1-2)-beta-D-glucoside
   enzyme: flavonol-3-O-glycoside glucosyltransferase (EC 2.4.1.240)
   note: flavonol-3-O-glycoside glucosyltransferase; natural substrates
   ids: KEGG R06813; MetaCyc RXN-14001; BRENDA BS374865
20. UDP-glucose + kaempferol 3-O-beta-D-glucosyl-(1-2)-beta-D-glucoside = UDP + kaempferol 3-O-beta-D-glucosyl-(1-2)-beta-D-glucosyl-(1-2)-beta-D-glucoside
   enzyme: flavonol-3-O-glycoside glucosyltransferase (EC 2.4.1.240)
   note: flavonol-3-O-glycoside glucosyltransferase; natural substrates
   ids: KEGG R06805; BRENDA BS374841
21. Kaempferol-3-O-galactoside + UDP-glucose <=> Kaempferol 3-O-beta-D-glucosylgalactoside + UDP
   enzyme:  (EC 2.4.1)
   note: flavonol 3-O-galactoside-2''-O-glucosyltransferase; natural substrates
   ids: KEGG R08128; MetaCyc RXN-14108
22. UDP-alpha-D-glucuronate + luteolin = UDP + luteolin 7-O-beta-D-glucuronide
   enzyme: glucuronosyltransferase (EC 2.4.1.17) [Homo sapiens UGT1A10, UGT1A1, UGT1A3, UGT1A4, UGT1A5, UGT1A6, UGT1A7, UGT1A8, UGT1A9, UGT2A1, UGT2A2, UGT2A3; Mus musculus Ugt1a1, Ugt1a2, Ugt1a6, Ugt1a7, Ugt1a9, Ugt2a1, Ugt2a2, Ugt2a3, Ugt2b17; Arabidopsis thaliana IPUT1]; luteolin 7-O-glucuronosyltransferase (EC 2.4.1.189)
   note: luteolin 7-O-glucuronosyltransferase; natural substrates
   ids: KEGG R03589; MetaCyc LUTEOLIN-7-O-GLUCORONOSYLTRANSFERASE-RXN; BRENDA BR44184
23. UDP-alpha-D-glucuronate + luteolin 7-O-beta-D-glucuronide = UDP + luteolin 7-O-[beta-D-glucuronosyl-(1->2)-beta-D-glucuronide]
   enzyme: luteolin-7-O-glucuronide 2''-O-glucuronosyltransferase (EC 2.4.1.190)
   note: luteolin-7-O-glucuronide 2''-O-glucuronosyltransferase; natural substrates
   ids: KEGG R06827; MetaCyc 2.4.1.190-RXN; BRENDA BR44186
24. UDP-alpha-D-glucuronate + luteolin 7-O-[beta-D-glucuronosyl-(1->2)-beta-D-glucuronide] = UDP + luteolin 7-O-[beta-D-glucuronosyl-(1->2)-beta-D-glucuronide]-4'-O-beta-D-glucuronide
   enzyme: luteolin-7-O-diglucuronide 4'-O-glucuronosyltransferase (EC 2.4.1.191)
   note: luteolin-7-O-diglucuronide 4'-O-glucuronosyltransferase; natural substrates
   ids: KEGG R06828; MetaCyc 2.4.1.191-RXN; BRENDA BR44187
25. UDP-alpha-D-apiose + apigenin 7-O-beta-D-glucoside = UDP + apigenin 7-O-[beta-D-apiosyl-(1->2)-beta-D-glucoside]
   enzyme: flavone apiosyltransferase (EC 2.4.2.25)
   note: flavone apiosyltransferase; natural substrates
   ids: KEGG R04526; MetaCyc FLAVONE-APIOSYLTRANSFERASE-RXN; BRENDA BR47486
26. 3'-phosphoadenylyl sulfate + quercetin = adenosine 3',5'-bisphosphate + quercetin 3-sulfate
   enzyme: flavonol 3-sulfotransferase (EC 2.8.2.25); estrone sulfotransferase (EC 2.8.2.4) [Homo sapiens SULT1E1; Mus musculus Sult1e1]
   note: flavonol 3-sulfotransferase; natural substrates
   ids: KEGG R02159; MetaCyc FLAVONOL-3-SULFOTRANSFERASE-RXN; SABIO-RK 2138; BRENDA BR47987
27. 3'-phosphoadenylyl sulfate + quercetin 3-sulfate = adenosine 3',5'-bisphosphate + quercetin 3,4'-bissulfate
   enzyme: quercetin-3-sulfate 4'-sulfotransferase (EC 2.8.2.27)
   note: quercetin-3-sulfate 4'-sulfotransferase; natural substrates
   ids: KEGG R02633; MetaCyc 2.8.2.27-RXN; BRENDA BR47988
28. 3'-phosphoadenylyl sulfate + quercetin 3-sulfate = adenosine 3',5'-bisphosphate + quercetin 3,3'-bissulfate
   enzyme: quercetin-3-sulfate 3'-sulfotransferase (EC 2.8.2.26)
   note: quercetin-3-sulfate 3'-sulfotransferase; natural substrates
   ids: KEGG R02632; MetaCyc 2.8.2.26-RXN; BRENDA BR47991
29. 3'-phosphoadenylyl sulfate + quercetin 3,3'-bissulfate = adenosine 3',5'-bisphosphate + quercetin 3,7,3'-trissulfate
   enzyme: quercetin-3,3'-bissulfate 7-sulfotransferase (EC 2.8.2.28)
   note: quercetin-3,3'-bissulfate 7-sulfotransferase; natural substrates
   ids: KEGG R03289; MetaCyc 2.8.2.28-RXN; BRENDA BR48117
30. UDP-alpha-D-galactose + kaempferol = UDP + kaempferol 3-O-beta-D-galactoside
   enzyme: kaempferol 3-O-galactosyltransferase (EC 2.4.1.234); cyanidin 3-O-galactosyltransferase (EC 2.4.1.294)
   note: kaempferol 3-O-galactosyltransferase; natural substrates
   ids: KEGG R06808; MetaCyc 2.4.1.234-RXN; SABIO-RK 8912; BRENDA BR48511
31. UDPglucose + kaempferol = UDP + kaempferol 3-O-glucoside
   enzyme: anthocyanidin 3-O-glucosyltransferase (EC 2.4.1.115); flavanone 7-O-beta-glucosyltransferase (EC 2.4.1.185) [Homo sapiens UGT3A2; Mus musculus Ugt3a2]; flavonol 7-O-beta-glucosyltransferase (EC 2.4.1.237) [Arabidopsis thaliana UGT71C1, UGT71C4, UGT73B2, UGT74F1, UGT76E12, UGT89B1]; phlorizin synthase (EC 2.4.1.357); flavonol 3-O-glucosyltransferase (EC 2.4.1.91) [Arabidopsis thaliana UGT71B1, UGT71C1, UGT71C4, UGT71D1, UGT73B3, UGT73B4, UGT73B5, UGT78D2, UGT76E12, UGT89B1]
   note: flavonol 3-O-glucosyltransferase; natural substrates
   ids: KEGG R06611; MetaCyc RXN1F-461; BRENDA BS323091
32. kaempferol + [reduced NADPH-hemoprotein reductase] + O2 = quercetin + [oxidized NADPH-hemoprotein reductase] + H2O
   enzyme: flavanoid 3',5'-hydroxylase (EC 1.14.14.81); flavonoid 3'-monooxygenase (EC 1.14.14.82) [Arabidopsis thaliana CYP75B1]
   note: flavonoid 3'-hydroxylase; natural substrates, generic, protein
   ids: KEGG R06538; BRENDA BS288546
33. UDPglucose + quercetin = UDP + quercetin 3-O-glucoside
   enzyme: anthocyanidin 3-O-glucosyltransferase (EC 2.4.1.115); cinnamate beta-D-glucosyltransferase (EC 2.4.1.177) [Arabidopsis thaliana UGT84A1, UGT84A3, UGT84A4]; flavanone 7-O-beta-glucosyltransferase (EC 2.4.1.185) [Homo sapiens UGT3A2; Mus musculus Ugt3a2]; phenol beta-glucosyltransferase (EC 2.4.1.35); phlorizin synthase (EC 2.4.1.357); NDP-glycosyltransferase (EC 2.4.1.384) [Bacillus subtilis subsp. subtilis str. 168 yjiC]; flavonol 3-O-glucosyltransferase (EC 2.4.1.91) [Arabidopsis thaliana UGT71B1, UGT71C1, UGT71C4, UGT71D1, UGT73B3, UGT73B4, UGT73B5, UGT78D2, UGT76E12, UGT89B1]
   note: flavonol 3-O-glucosyltransferase; natural substrates
   ids: KEGG R02158; MetaCyc RXN1F-462; SABIO-RK 13061; BRENDA BS323087,BS445961
34. 3'-phosphoadenylylsulfate + quercetin 3,4'-bissulfate = quercetin 3,4',7-trissulfate + adenosine 3',5'-bisphosphate
   enzyme: quercetin-3,3'-bissulfate 7-sulfotransferase (EC 2.8.2.28); no enzyme assigned
   note: quercetin-3,3'-bissulfate 7-sulfotransferase; natural substrates
   ids: KEGG R06809; MetaCyc RXN-10130; BRENDA BS360438
35. UDP-L-rhamnose + quercetin 3-O-beta-D-glucoside = UDP + quercetin 3-O-[alpha-L-rhamnosyl-(1->6)-beta-D-glucoside]
   enzyme: flavonol-3-O-glucoside L-rhamnosyltransferase (EC 2.4.1.159); hesperetin 7-O-glucoside 6''-O-rhamnosyltransferase (EC 2.4.1.B53)
   note: flavonol-3-O-glucoside L-rhamnosyltransferase; natural substrates
   ids: KEGG R04900; MetaCyc RXN-8449; BRENDA BS424293
36. Luteolin 7-O-beta-D-glucoside + UDP-L-rhamnose <=> Scolymoside + UDP
   enzyme: flavanone 7-O-glucoside 2''-O-beta-L-rhamnosyltransferase (EC 2.4.1.236)
   note: flavanone 7-O-glucoside 2''-O-beta-L-rhamnosyltransferase; natural substrates
   ids: KEGG R06829; MetaCyc RXN-5004
37. Apigenin 7-O-beta-D-glucoside + UDP-L-rhamnose <=> Apigenin 7-O-neohesperidoside + UDP
   enzyme: flavanone 7-O-glucoside 2''-O-beta-L-rhamnosyltransferase (EC 2.4.1.236)
   note: flavanone 7-O-glucoside 2''-O-beta-L-rhamnosyltransferase; natural substrates
   ids: KEGG R06826; MetaCyc RXN-9699
38. malonyl-CoA + quercetin 3-O-glucoside = CoA + quercetin 3-O-glucoside malonylester
   enzyme: flavonol-3-O-beta-glucoside O-malonyltransferase (EC 2.3.1.116) [Arabidopsis thaliana PMAT1]; anthocyanin 6''-O-malonyltransferase (EC 2.3.1.171)
   note: flavonol-3-O-beta-glucoside O-malonyltransferase; natural substrates
   ids: KEGG R06797; BRENDA BS320346
39. apigenin 7-O-apiosylglucoside + malonyl-CoA = apigenin 7-O-apiosylglucoside -6''-O-malonylester + CoA
   enzyme: isoflavone-7-O-beta-glucoside 6''-O-malonyltransferase (EC 2.3.1.115)
   note: flavonoid glucoside malonyltransferase; natural substrates
   ids: KEGG R04618; BRENDA BS370319
40. UDP-D-xylose + quercetin 3-O-glucoside = UDP + quercetin 3-O-xylosylglucoside
   enzyme: flavonol-3-O-glycoside xylosyltransferase (EC 2.4.2.35); anthocyanidin 3-O-glucoside 2'''-O-xylosyltransferase (EC 2.4.2.51) [Arabidopsis thaliana A3G2XYLT]
   note: flavonol-3-O-glycoside xylosyltransferase; natural substrates
   ids: KEGG R06814; BRENDA BS353688
41. Rutin + UDP-D-xylose <=> Quercetin 3-(2G-xylosylrutinoside) + UDP
   enzyme: flavonol-3-O-glycoside xylosyltransferase (EC 2.4.2.35)
   note: flavonol-3-O-glycoside xylosyltransferase; natural substrates
   ids: KEGG R06811
42. Kaempferol 3-sophorotrioside + p-Coumaroyl-CoA <=> Kaempferol 3-O-[6-(4-coumaroyl)-beta-D-glucosyl-(1->2)-beta-D-glucosyl-(1->2)-beta-D-glucoside] + CoA
   enzyme: flavonol-3-O-triglucoside O-coumaroyltransferase (EC 2.3.1.173)
   note: flavonol-3-O-triglucoside O-coumaroyltransferase; natural substrates
   ids: KEGG R06806
43. Vitexin <=> Vitexin 2''-O-beta-L-rhamnoside
   enzyme: no enzyme assigned
   note: enzyme not yet characterized; natural substrates
   ids: KEGG R06823
44. Luteolin 7-O-[beta-D-glucuronosyl-(1->2)-beta-D-glucuronide]-4'-O-beta-D-glucuronide + H2O <=> Luteolin 7-O-[beta-D-glucuronosyl-(1->2)-beta-D-glucuronide] + D-Glucuronate
   enzyme: beta-glucuronidase (EC 3.2.1.31) [Homo sapiens GUSB, KL; Mus musculus Gusb, Kl; Escherichia coli K-12 uidA]
   note: natural substrates
   ids: KEGG R08127
Gene names in square brackets are Swiss-Prot proteins with that EC number.